MNXR180824: phospholipid: diacylglycerol acyltransferase (16:0)

Reaction: 1-octadec-9-enoyl-sn-glycerol 3-phosphate (MNXM145555) + Triacylglycerol (18:1(9Z)/18:1(11Z)/16:0) (MNXM728649) = 1,2-Diacyl-sn-glycerol (1-(9Z)-octadecenoyl,2-(11Z)-octadecenoyl, 18:1(9Z)/18:1(11Z)) (MNXM145573) + 1-(9Z)-octadecenoyl,2-hexadecanoyl-sn-glycerol 3-phosphate (MNXM145698)
Not balanced or not checked.

The same reaction in each source database:
- ModelSEED rxn35067 (phospholipid: diacylglycerol acyltransferase (16:0); R_PLDAGAT1819Z18111Z1602): 1,2-Diacyl-sn-glycerol (1-(9Z)-octadecenoyl,2-(11Z)-octadecenoyl, 18:1(9Z)/18:1(11Z)) + 1-(9Z)-octadecenoyl,2-hexadecanoyl-sn-glycerol 3-phosphate = 1-octadec-9-enoyl-sn-glycerol 3-phosphate + Triacylglycerol (18:1(9Z)/18:1(11Z)/16:0)
